Organism: Pseudomonas aeruginosa PAO1
Location: Cytoplasmic
General function: metabolic process, carbon utilization, cellular catabolic process
Specific function: catalytic activity

Reactions:
2-dehydro-3-deoxy-D-gluconate 6-phosphate => D-glyceraldehyde 3-phosphate + pyruvate

Gene Ontology:
Function: catalytic activity
Process: metabolic process; carbon utilization; cellular catabolic process

Protein: 2-keto-3-deoxy-6-phosphogluconate aldolase KDPG-aldolase (PA3181); also called edaA